Serine-palmitoyltransferase (SPT) complex

Organism: Homo sapiens

Subunits
Serine palmitoyltransferase 1 (SPTLC1, UniProt O15269), EC 2.3.1.50. Serine palmitoyltransferase (SPT). The heterodimer formed with SPTLC2 or SPTLC3 constitutes the catalytic core. The composition of the serine palmitoyltransferase (SPT) complex determines the substrate preference. The SPTLC1-SPTLC2-SPTSSA complex shows a strong preference for C16-CoA substrate, while the SPTLC1-SPTLC3-SPTSSA isozyme uses both C14-CoA and C16-CoA as substrates, with a slight preference for C14-CoA. The SPTLC1-SPTLC2-SPTSSB complex shows a strong preference for C18-CoA substrate, while the SPTLC1-SPTLC3-SPTSSB isozyme displays an ability to use a broader range of acyl-CoAs, without apparent preference.
Serine palmitoyltransferase 2 (SPTLC2, UniProt O15270), EC 2.3.1.50. Serine palmitoyltransferase (SPT). The heterodimer formed with LCB1/SPTLC1 constitutes the catalytic core. The composition of the serine palmitoyltransferase (SPT) complex determines the substrate preference. The SPTLC1-SPTLC2-SPTSSA complex shows a strong preference for C16-CoA substrate, while the SPTLC1-SPTLC2-SPTSSB complex displays a preference for C18-CoA substrate.
Serine palmitoyltransferase 3 (SPTLC3, UniProt Q9NUV7), EC 2.3.1.50. Serine palmitoyltransferase (SPT). The heterodimer formed with LCB1/SPTLC1 constitutes the catalytic core. The composition of the serine palmitoyltransferase (SPT) complex determines the substrate preference. The SPTLC1-SPTLC3-SPTSSA isozyme uses both C14-CoA and C16-CoA as substrates, while the SPTLC1-SPTLC3-SPTSSB has the ability to use a broader range of acyl-CoAs without apparent preference.